L-threonine biosynthesis in Listeria monocytogenes serotype 4b (strain F2365)

Class: Amino-acid biosynthesis

Sub-pathway: L-threonine from L-aspartate
Step 4 of 5: Homoserine kinase, gene thrB (LMOf2365_2518), UniProt Q71WN3, EC 2.7.1.39
  L-homoserine + ATP = O-phospho-L-homoserine + ADP + H(+) [RHEA:13985]
  Location: Cytoplasm
  Evidence for the pathway: by sequence model
